# chi-miR-433

Organism: Capra hircus
Source: miRTarBase
Content: experimentally tested microRNA to target interactions; genes are those of the organism named

Repressed targets with strong evidence (1):
- MAPK8 (mitogen-activated protein kinase 8): Luciferase reporter assay, Western blotting, qRT-PCR (site GGUGACUUGCCUAUAUCAUGAA); PMID 35255830
